Pathway figure: MKP1-mediated survival pathway
Paper: MKP1 mediates resistance to therapy in HER2-positive breast tumors. Demet Candas, et al. Mol Cell Oncol. 2015 Oct-Dec;2(4):e997518. PMC4905363, F1
Text mining of the figure suggests these Homo sapiens genes: MAPK8, DUSP1, MAPK9, MAPK3, ERBB2, MAPK1, MAPK10

Caption: MKP1-mediated survival pathway. HER2-mediated activation of ERK results in the phosphorylation and activation of MKP1. PhosphoMKP1 then translocates into the mitochondria to dephosphorylate and inactivate JNK, resulting in the inhibition of apoptosis and, therefore, enhanced survival. ERK, extracellular-regulated kinase; HER2, human epidermal growth factor receptor 2; JNK, Jun NH-terminal kinase; MKP1, mitogen-activated protein kinase phosphatase 1. Ras–Raf–MEK are mitogen-activated protein kinase signaling cascade proteins: Ras, Rat sarcoma; Raf, rapidly accelerated fibrosarcoma; MEK, MAPK/ERK kinase.
